Vitamin B6 metabolism in Homo sapiens
Subsystem of Recon3D flux-consistent model, a genome-scale metabolic model of Homo sapiens, version 3.01. It holds 11 reactions and 4 genes.

1. Hypothetical Enyme (HYPOE), EC 3.1.3.74
   H2O + Pyridoxamine 5-Phosphate → Orthophosphate + Pyridoxamine  (cytosol)
   Genes: PDXP
   Evidence: PMID 14522954, 6380540

2. Pyridoxamine:Oxygen Oxidoreductase (Deaminating) (r0388), EC 1.4.3.5
   H2O + Oxygen + Pyridoxamine → Hydrogen Peroxide + Ammonium + Pyridoxal  (cytosol)
   Genes: PNPO
   Evidence: PMID 6088736, 9601034

3. Pyridoxal Dehydrogenase (PYDXDH), EC 1.2.3.1
   H2O + Oxygen + Pyridoxal → Hydrogen Peroxide + 4-Pyridoxate  (cytosol)
   Genes: AOX1
   Evidence: PMID 6380540

4. Pyridoxal Kinase (PYDXK), EC 2.7.1.35
   ATP + Pyridoxal → H+ + ADP + Pyridoxal 5-Phosphate  (cytosol)
   Genes: PDXK

5. Pyridoxal 5-Phosphate Phosphatase (PYDXPP), EC 3.1.3.74
   H2O + Pyridoxal 5-Phosphate → Orthophosphate + Pyridoxal  (cytosol)
   Genes: PDXP
   Evidence: PMID 14522954, 6380540

6. Pyridoxamine Kinase (PYDAMK), EC 2.7.1.35
   ATP + Pyridoxamine → H+ + ADP + Pyridoxamine 5-Phosphate  (cytosol)
   Genes: PDXK

7. Pyridoxamine 5'-Phosphate Oxidase (PYAM5POr), EC 1.4.3.5
   H2O + Oxygen + Pyridoxamine 5-Phosphate → Hydrogen Peroxide + Ammonium + Pyridoxal 5-Phosphate  (cytosol)
   Genes: PNPO
   Evidence: PMID 6380540

8. Pyridoxine 5'-Phosphate Oxidase (PDX5PO), EC 1.4.3.5
   Oxygen + Pyridoxine 5-Phosphate → Hydrogen Peroxide + Pyridoxal 5-Phosphate  (cytosol)
   Genes: PNPO
   Evidence: PMID 15182361, 6380540

9. Pyridoxine 5-Phosphate Phosphatase (PDXPP), EC 3.1.4.4
   H2O + Pyridoxine 5-Phosphate → Orthophosphate + Pyridoxine  (cytosol)
   Genes: PDXP
   Evidence: PMID 14522954, 6380540

10. Pyridoxine:Oxygen Oxidoreductase (Deaminating) (r0389), EC 1.1.3.12
   Oxygen + Pyridoxine → Hydrogen Peroxide + Pyridoxal  (cytosol)
   Genes: PNPO
   Evidence: PMID 6088736, 9601034

11. Pyridoxine Kinase (PYDXNK), EC 2.7.1.35
   ATP + Pyridoxine → H+ + ADP + Pyridoxine 5-Phosphate  (cytosol)
   Genes: PDXK

Genes: PDXP, PNPO, AOX1, PDXK